Bsph2 (MGI:MGI:1924934)
GO-CAM causal activity model. Organism: Mus musculus.

Annotated activities:
- Bsph2 has heparin binding [direct assay: PMID 24307707]